MNXR160467: Omega-3 desaturase (18:0/20:4(8Z,11Z,14Z,17Z))(PC sn-2)

Reaction: Phosphatidylcholine(18:0/20:4(8Z,11Z,14Z,17Z)) (MNXM1093756) + 2 Ferrocytochrome b5 (MNXM726614) + 2 NAD(+) (MNXM8) + 2 H2O (WATER) = Phosphatidylcholine(18:0/20:3(8Z,11Z,14Z)) (MNXM1093757) + 2 NADH (MNXM10) + 2 Ferricytochrome b5 (MNXM726596) + O2 (MNXM735438)
Not balanced or not checked.
Compounds:
- Phosphatidylcholine(18:0/20:4(8Z,11Z,14Z,17Z)) (MNXM1093756; biggM:pc180203n3)
- Ferrocytochrome b5 (MNXM726614; biggM:focytb5)
- NAD(+) (MNXM8; chebi:57540), C21H26N7O14P2, charge -1, SMILES NC(=O)C1=CC=C[N+]([C@@H]2O[C@H](COP(=O)([O-])OP(=O)([O-])OC[C@H]3O[C@@H](N4C=NC5=C4N=CN=C5N)[C@H](O)[C@@H]3O)[C@@H](O)[C@H]2O)=C1
- H2O (WATER; mnx:WATER), H2O, charge 0, SMILES [H]O[H]
- Phosphatidylcholine(18:0/20:3(8Z,11Z,14Z)) (MNXM1093757; biggM:pc180203n6)
- NADH (MNXM10; chebi:57945), C21H27N7O14P2, charge -2, SMILES NC(=O)C1=CN([C@@H]2O[C@H](COP(=O)([O-])OP(=O)([O-])OC[C@H]3O[C@@H](N4C=NC5=C4N=CN=C5N)[C@H](O)[C@@H]3O)[C@@H](O)[C@H]2O)C=CC1
- Ferricytochrome b5 (MNXM726596; biggM:ficytb5)
- O2 (MNXM735438; chebi:15379), O2, charge 0, SMILES O=O

The same reaction in each source database:
- BiGG PCW3DS_STC_ETA_sn2_c (Omega-3 desaturase (18:0/20:4(8Z,11Z,14Z,17Z))(PC sn-2)): 2 H2O H2O + 2 Nicotinamide adenine dinucleotide + 2 Ferrocytochrome b5 + Phosphatidylcholine(18:0/20:4(8Z,11Z,14Z,17Z)) = 2 Nicotinamide adenine dinucleotide - reduced + O2 O2 + 2 Ferricytochrome b5 + Phosphatidylcholine(18:0/20:3(8Z,11Z,14Z))
